Reaction: 5-chloro-3,5-cyclohexadiene-l,2-diol-1-carboxylate (MNXM10289) + NAD(+) (MNXM8) = NADH (MNXM10) + H(+) (MNXM1) + 3-chlorobenzoate (MNXM4328) + O2 (MNXM735438)
Mass and charge balanced.

The same reaction in each source database:
- MetaCyc: 3-chlorobenzoate + NADH + H+ + dioxygen => 5-chloro-3,5-cyclohexadiene-l,2-diol-1-carboxylate + NAD+
- ModelSEED: NADH + O2 + H+ + 3-chlorobenzoate = NAD + 5-chloro-3,5-cyclohexadiene-l,2-diol-1-carboxylate

Names: 3-chlorobenzoate 1,2-dioxygenase; 3-chlorobenzoate hydroxylase; 3-chlorobenzoic hydroxylase; RXN-9872.c
EC numbers: 1.14.12; 1.14.12.-
Source identifiers: MetaCyc RXN-9872, ModelSEED rxn25901
MetaNetX MNXR123043
